The Uncharacterized 9 or 10 TMS Protein (YndJ) Family (TC 9.B.227)
============================================================

Transporter Classification Database family. Class 9: Incompletely Characterized Transport Systems; subclass 9.B: Putative transport proteins. 12 transport systems.

9.B.227.1.1  YndJ homologue with 10 TMSs (N-terminal, in a 2 + 2 + 2 + 2 + 2 TMS arrangement) and a hydrophilic C-terminus of 616 aas.
  Example: TndJ of Haniangium ochraceum [Proteobacteria]

9.B.227.1.2  Uncharacterized protein of 278 aas and 9 TMSs. This protein shows 42% identity with the N-terminal 300 residues of 1.B.77.1.10, a two domain protein with a C-terminal domain similar to members of the Oep23 family.
  Example: UP of Beutenbergia cavernae [Actinobacteria]

9.B.227.1.3  Uncharacterized protein of 324 aas and 10 TMSs
  Example: UP of Haloarcula marismortui [Euryarchaota]

9.B.227.1.4  Uncharacterized protein of 423 aas and 11 TMSs
  Example: UP of Streptomyces venezuelae [Actinobacteria]

9.B.227.1.5  Uncharacterized protein, YndJ, of 546 aas (Joshi and McSpadden Gardener 2006).
  Example: YndJ of Bacillus subtilis [Firmicutes]

9.B.227.1.6  Uncharacterized protein, YndJ, of 325 aas and 9 putative TMSs.
  Example: YndJ homologue of Plesiocystis pacifica [Proteobacteria]

9.B.227.2.1  Uncharacterized protein of 330 aas and 9 TMSs.
  Example: UP of Verrucosispora maris
  Protein: F4F8A5 - Uncharacterized protein - Verrucosispora maris (strain AB-18-032) - 9 TMS

9.B.227.2.2  Uncharacterized protein of 305 aas and 8 TMSs
  Example: UP of Nostoc azollae (Anabaena azollae
  Protein: D7DZ51 - Uncharacterized protein - Nostoc azollae (strain 0708) - 8 TMS

9.B.227.2.3  Uncharacterized protein of 311 aas and 7 TMSs.
  Example: UP of Coraliomargarita akajimensis
  Protein: D5EMS5 - Uncharacterized protein - Coraliomargarita akajimensis (strain DSM 45221 / IAM 15411 / JCM 23193 / KCTC 12865 / 04OKA010-24) - 7 TMS

9.B.227.2.4  Phosphatidylglycerol lysyltransferase, MprF of 314 aas and 8 TMSs in a 2 + 2 + 4 TMS arrangement. Catalyzes the transfer of a lysyl group from L-lysyl-tRNA(Lys) to membrane-bound phosphatidylglycerol (PG), which produces lysylphosphatidylglycerol (LPG), a major component of the bacterial membrane with a positive net charge. LPG synthesis contributes to bacterial virulence as it is involved in the resistance mechanism against cationic antimicrobial peptides (CAMP) produces by the host's immune system (defensins, cathelicidins) and by the competing microorganisms.
  Example: PG lysyltransferase of Ruminococcus callidus
  Protein: U2K2Z7 - Phosphatidylglycerol lysyltransferase - Ruminococcus callidus ATCC 27760 - 8 TMS - Cell membrane / Multi-pass membrane protein

9.B.227.2.5  Uncharacterized protein of 355 aas and 7 TMSs.
  Example: UP of Gimesia maris
  Protein: A6C196 - Uncharacterized protein - Gimesia maris DSM 8797 - 7 TMS

9.B.227.2.6  Uncharacterized protein of 438 aas and 11 or 12 TMSs.
  Example: UP of Flavobacterium branchiophilum